Curated chemical-gene interactions, Comparative Toxicogenomics Database (part 7 of 7)
Organism: Homo sapiens

- [the compound co-treated with Ozone] results in increased oxidation of TMEM63B mRNA (PMID 32699268)
- [the compound co-treated with Ozone] results in increased oxidation of TMEM87B mRNA (PMID 32699268)
- [the compound co-treated with Ozone] results in increased oxidation of TNC mRNA (PMID 32699268)
- [the compound co-treated with Ozone] results in increased oxidation of TNFAIP1 mRNA (PMID 32699268)
- [the compound co-treated with Ozone] results in increased oxidation of TNFAIP3 mRNA (PMID 32699268)
- [the compound co-treated with Ozone] results in increased oxidation of TNFAIP8 mRNA (PMID 32699268)
- [the compound co-treated with Ozone] results in increased oxidation of TNFRSF1A mRNA (PMID 32699268)
- [the compound co-treated with Ozone] results in increased expression of and results in increased oxidation of TNIP1 mRNA (PMID 32699268)
- [the compound co-treated with Ozone] results in increased oxidation of TNK2 mRNA (PMID 32699268)
- [the compound co-treated with Ozone] results in increased expression of TNKS mRNA (PMID 32699268)
- [the compound co-treated with Ozone] results in increased oxidation of TNPO1 mRNA (PMID 32699268)
- [the compound co-treated with Ozone] results in decreased expression of TNRC18 mRNA (PMID 32699268)
- [the compound co-treated with Ozone] results in decreased expression of TNRC6B mRNA (PMID 32699268)
- [the compound co-treated with Ozone] results in increased expression of TNS3 mRNA (PMID 32699268)
- [the compound co-treated with Ozone] results in increased expression of TOGARAM1 mRNA (PMID 32699268)
- [the compound co-treated with Ozone] results in decreased expression of TOMM40L mRNA (PMID 32699268)
- [the compound co-treated with Ozone] results in increased expression of TOP3A mRNA (PMID 32699268)
- [the compound co-treated with Ozone] results in increased oxidation of TOR1AIP1 mRNA (PMID 32699268)
- [the compound co-treated with Ozone] results in decreased expression of TOR1AIP2 mRNA (PMID 32699268)
- [the compound co-treated with Ozone] results in decreased expression of TP53BP1 mRNA (PMID 32699268)
- [the compound co-treated with Ozone] results in increased oxidation of TPI1 mRNA (PMID 32699268)
- [the compound co-treated with Ozone] results in increased oxidation of TPM1 mRNA (PMID 32699268)
- [the compound co-treated with Ozone] results in increased oxidation of TPM3 mRNA (PMID 32699268)
- [the compound co-treated with Ozone] results in increased oxidation of TPM4 mRNA (PMID 32699268)
- [the compound co-treated with Ozone] results in decreased expression of TPRA1 mRNA (PMID 32699268)
- [the compound co-treated with Ozone] results in increased oxidation of TPRKB mRNA (PMID 32699268)
- [the compound co-treated with Ozone] results in increased expression of TPT1 mRNA (PMID 32699268)
- [the compound co-treated with Ozone] results in decreased expression of TRA2B mRNA (PMID 32699268)
- [the compound co-treated with Ozone] results in increased oxidation of TRAF3 mRNA (PMID 32699268)
- [the compound co-treated with Ozone] results in increased oxidation of TRAF3IP2 mRNA (PMID 32699268)
- [the compound co-treated with Ozone] results in increased oxidation of TRAM1 mRNA (PMID 32699268)
- [the compound co-treated with Ozone] affects the expression of and affects the oxidation of TRANK1 mRNA (PMID 32699268)
- [the compound co-treated with Ozone] results in decreased expression of and results in increased oxidation of TRAP1 mRNA (PMID 32699268)
- [the compound co-treated with Ozone] results in increased oxidation of TRAPPC11 mRNA (PMID 32699268)
- [the compound co-treated with Ozone] results in decreased expression of TRIB1 mRNA (PMID 32699268)
- [the compound co-treated with Ozone] results in decreased expression of TRIM11 mRNA (PMID 32699268)
- [the compound co-treated with Ozone] results in decreased expression of TRIM25 mRNA (PMID 32699268)
- [the compound co-treated with Ozone] results in decreased expression of and results in increased oxidation of TRIM39 mRNA (PMID 32699268)
- [the compound co-treated with Ozone] results in increased oxidation of TRIM5 mRNA (PMID 32699268)
- [the compound co-treated with Ozone] results in increased expression of and results in increased oxidation of TRIO mRNA (PMID 32699268)
- [the compound co-treated with Ozone] results in increased expression of TRIP13 mRNA (PMID 32699268)
- [the compound co-treated with Ozone] results in increased expression of TRIQK mRNA (PMID 32699268)
- [the compound co-treated with Ozone] results in increased oxidation of TRMT6 mRNA (PMID 32699268)
- [the compound co-treated with Ozone] results in decreased expression of TRMU mRNA (PMID 32699268)
- [the compound co-treated with Ozone] results in increased oxidation of TRPM7 mRNA (PMID 32699268)
- [the compound co-treated with Ozone] results in increased expression of TRPT1 mRNA (PMID 32699268)
- [the compound co-treated with Ozone] results in decreased expression of and results in increased oxidation of TRRAP mRNA (PMID 32699268)
- [the compound co-treated with Ozone] results in increased oxidation of TSC1 mRNA (PMID 32699268)
- [the compound co-treated with Ozone] results in increased expression of and results in increased oxidation of TSC2 mRNA (PMID 32699268)
- [the compound co-treated with Ozone] results in increased expression of TSC22D1 mRNA (PMID 32699268)
- [the compound co-treated with Ozone] results in increased oxidation of TSC22D4 mRNA (PMID 32699268)
- [the compound co-treated with Ozone] results in increased oxidation of TSEN15 mRNA (PMID 32699268)
- [the compound co-treated with Ozone] results in decreased expression of TSNARE1 mRNA (PMID 32699268)
- [the compound co-treated with Ozone] results in increased oxidation of TSPAN4 mRNA (PMID 32699268)
- [the compound co-treated with Ozone] results in increased oxidation of TSPAN5 mRNA (PMID 32699268)
- [the compound co-treated with Ozone] results in increased oxidation of TST mRNA (PMID 32699268)
- [the compound co-treated with Ozone] results in increased oxidation of TSTD2 mRNA (PMID 32699268)
- [the compound co-treated with Ozone] results in increased oxidation of TTBK2 mRNA (PMID 32699268)
- [the compound co-treated with Ozone] results in increased oxidation of TTC31 mRNA (PMID 32699268)
- [the compound co-treated with Ozone] results in decreased expression of TTLL5 mRNA (PMID 32699268)
- [the compound co-treated with Ozone] results in decreased expression of TUBA1B mRNA (PMID 32699268)
- [the compound co-treated with Ozone] results in decreased expression of TUBGCP2 mRNA (PMID 32699268)
- [the compound co-treated with Ozone] results in decreased expression of TUFT1 mRNA (PMID 32699268)
- [the compound co-treated with Ozone] results in decreased expression of and results in increased oxidation of TUG1 mRNA (PMID 32699268)
- [the compound co-treated with Ozone] results in increased oxidation of TVP23B mRNA (PMID 32699268)
- [the compound co-treated with Ozone] results in decreased expression of and results in increased oxidation of TWNK mRNA (PMID 32699268)
- [the compound co-treated with Ozone] results in increased oxidation of TXNL4B mRNA (PMID 32699268)
- [the compound co-treated with Ozone] results in increased oxidation of TXNRD1 mRNA (PMID 32699268)
- [the compound co-treated with Ozone] results in increased oxidation of TXNRD3 mRNA (PMID 32699268)
- [the compound co-treated with Ozone] results in increased expression of TYW1 mRNA (PMID 32699268)
- [the compound co-treated with Ozone] results in decreased expression of U2AF1 mRNA (PMID 32699268)
- [the compound co-treated with Ozone] results in increased oxidation of UACA mRNA (PMID 32699268)
- [the compound co-treated with Ozone] results in increased oxidation of UAP1 mRNA (PMID 32699268)
- [the compound co-treated with Ozone] results in increased oxidation of UBAC1 mRNA (PMID 32699268)
- [the compound co-treated with Ozone] results in decreased expression of UBALD1 mRNA (PMID 32699268)
- [the compound co-treated with Ozone] results in decreased expression of and results in increased oxidation of UBE2D3 mRNA (PMID 32699268)
- [the compound co-treated with Ozone] results in decreased expression of UBE2V1 mRNA (PMID 32699268)
- [the compound co-treated with Ozone] results in decreased expression of UBE3A mRNA (PMID 32699268)
- [the compound co-treated with Ozone] results in increased oxidation of UBFD1 mRNA (PMID 32699268)
- [the compound co-treated with Ozone] results in decreased expression of UBN1 mRNA (PMID 32699268)
- [the compound co-treated with Ozone] results in increased oxidation of UBP1 mRNA (PMID 32699268)
- [the compound co-treated with Ozone] results in increased expression of UGP2 mRNA (PMID 32699268)
- [the compound co-treated with Ozone] results in decreased expression of and results in increased oxidation of UHMK1 mRNA (PMID 32699268)
- [the compound co-treated with Ozone] results in increased oxidation of UHRF1 mRNA (PMID 32699268)
- [the compound co-treated with Ozone] results in increased expression of UIMC1 mRNA (PMID 32699268)
- [the compound co-treated with Ozone] results in increased oxidation of UNC13D mRNA (PMID 32699268)
- [the compound co-treated with Ozone] results in increased oxidation of UNC5D mRNA (PMID 32699268)
- [the compound co-treated with Ozone] results in increased oxidation of UPRT mRNA (PMID 32699268)
- [the compound co-treated with Ozone] results in increased oxidation of UQCRC1 mRNA (PMID 32699268)
- [the compound co-treated with Ozone] results in increased oxidation of UQCRC2 mRNA (PMID 32699268)
- [the compound co-treated with Ozone] results in increased oxidation of USP11 mRNA (PMID 32699268)
- [the compound co-treated with Ozone] results in decreased expression of and results in increased oxidation of USP19 mRNA (PMID 32699268)
- [the compound co-treated with Ozone] results in increased oxidation of USP21 mRNA (PMID 32699268)
- [the compound co-treated with Ozone] results in decreased expression of and results in increased oxidation of USP22 mRNA (PMID 32699268)
- [the compound co-treated with Ozone] results in increased oxidation of USP25 mRNA (PMID 32699268)
- [the compound co-treated with Ozone] results in increased oxidation of USP39 mRNA (PMID 32699268)
- [the compound co-treated with Ozone] results in increased oxidation of USP40 mRNA (PMID 32699268)
- [the compound co-treated with Ozone] results in increased oxidation of USP45 mRNA (PMID 32699268)
- [the compound co-treated with Ozone] results in increased oxidation of UTP14C mRNA (PMID 32699268)
- [the compound co-treated with Ozone] results in decreased expression of VANGL1 mRNA (PMID 32699268)
- [the compound co-treated with Ozone] results in decreased expression of VAPA mRNA (PMID 32699268)
- [the compound co-treated with Ozone] results in increased oxidation of VAT1 mRNA (PMID 32699268)
- [the compound co-treated with Ozone] results in increased expression of VCF1 mRNA (PMID 32699268)
- [the compound co-treated with Ozone] results in increased expression of VCL mRNA (PMID 32699268)
- [the compound co-treated with Ozone] results in decreased expression of VEGFA mRNA (PMID 32699268)
- [the compound co-treated with Ozone] results in increased expression of VMA21 mRNA (PMID 32699268)
- [the compound co-treated with Ozone] results in increased oxidation of VOPP1 mRNA (PMID 32699268)
- [the compound co-treated with Ozone] results in increased expression of and results in increased oxidation of VPS28 mRNA (PMID 32699268)
- [the compound co-treated with Ozone] results in increased oxidation of VPS33A mRNA (PMID 32699268)
- [the compound co-treated with Ozone] results in increased oxidation of VPS33B mRNA (PMID 32699268)
- [the compound co-treated with Ozone] results in increased oxidation of VPS41 mRNA (PMID 32699268)
- [the compound co-treated with Ozone] results in decreased expression of and results in increased oxidation of VPS8 mRNA (PMID 32699268)
- [the compound co-treated with Ozone] results in decreased expression of WASF1 mRNA (PMID 32699268)
- [the compound co-treated with Ozone] results in decreased expression of WASH5P mRNA (PMID 32699268)
- [the compound co-treated with Ozone] results in increased oxidation of WASHC2A mRNA (PMID 32699268)
- [the compound co-treated with Ozone] results in increased oxidation of WASHC2C mRNA (PMID 32699268)
- [the compound co-treated with Ozone] results in increased oxidation of WASHC3 mRNA (PMID 32699268)
- [the compound co-treated with Ozone] results in decreased expression of WDCP mRNA (PMID 32699268)
- [the compound co-treated with Ozone] results in decreased expression of WDFY2 mRNA (PMID 32699268)
- [the compound co-treated with Ozone] results in increased expression of and results in increased oxidation of WDR1 mRNA (PMID 32699268)
- [the compound co-treated with Ozone] results in increased oxidation of WDR11 mRNA (PMID 32699268)
- [the compound co-treated with Ozone] results in increased oxidation of WDR13 mRNA (PMID 32699268)
- [the compound co-treated with Ozone] results in increased oxidation of WDR18 mRNA (PMID 32699268)
- [the compound co-treated with Ozone] affects the expression of WDR37 mRNA (PMID 32699268)
- [the compound co-treated with Ozone] results in increased expression of WDR4 mRNA (PMID 32699268)
- [the compound co-treated with Ozone] results in increased oxidation of WDR43 mRNA (PMID 32699268)
- [the compound co-treated with Ozone] results in decreased expression of WDR44 mRNA (PMID 32699268)
- [the compound co-treated with Ozone] results in increased oxidation of WDR45B mRNA (PMID 32699268)
- [the compound co-treated with Ozone] results in increased oxidation of WDR47 mRNA (PMID 32699268)
- [the compound co-treated with Ozone] results in increased oxidation of WDR6 mRNA (PMID 32699268)
- [the compound co-treated with Ozone] results in increased expression of WDR75 mRNA (PMID 32699268)
- [the compound co-treated with Ozone] results in increased oxidation of WDR90 mRNA (PMID 32699268)
- [the compound co-treated with Ozone] results in increased expression of WDSUB1 mRNA (PMID 32699268)
- [the compound co-treated with Ozone] results in increased oxidation of WLS mRNA (PMID 32699268)
- [the compound co-treated with Ozone] affects the expression of WNT5A mRNA (PMID 32699268)
- [the compound co-treated with Ozone] results in increased oxidation of WSB2 mRNA (PMID 32699268)
- [the compound co-treated with Ozone] results in increased oxidation of WWP2 mRNA (PMID 32699268)
- [the compound co-treated with Ozone] results in increased oxidation of XBP1 mRNA (PMID 32699268)
- [the compound co-treated with Ozone] results in decreased expression of XIAP mRNA (PMID 32699268)
- [the compound co-treated with Ozone] results in increased oxidation of XPC mRNA (PMID 32699268)
- [the compound co-treated with Ozone] results in increased oxidation of XPNPEP1 mRNA (PMID 32699268)
- [the compound co-treated with Ozone] results in increased oxidation of XPO1 mRNA (PMID 32699268)
- [the compound co-treated with Ozone] results in increased oxidation of XPO4 mRNA (PMID 32699268)
- [the compound co-treated with Ozone] results in increased expression of XPO5 mRNA (PMID 32699268)
- [the compound co-treated with Ozone] results in increased oxidation of XPO6 mRNA (PMID 32699268)
- [the compound co-treated with Ozone] results in increased oxidation of XPO7 mRNA (PMID 32699268)
- [the compound co-treated with Ozone] results in increased oxidation of XRCC2 mRNA (PMID 32699268)
- [the compound co-treated with Ozone] results in increased oxidation of XRCC6 mRNA (PMID 32699268)
- [the compound co-treated with Ozone] results in decreased expression of YAF2 mRNA (PMID 32699268)
- [the compound co-treated with Ozone] results in decreased expression of and results in increased oxidation of YAP1 mRNA (PMID 32699268)
- [the compound co-treated with Ozone] results in decreased expression of YBX3 mRNA (PMID 32699268)
- [the compound co-treated with Ozone] results in increased oxidation of YES1 mRNA (PMID 32699268)
- [the compound co-treated with Ozone] results in increased oxidation of YIF1B mRNA (PMID 32699268)
- [the compound co-treated with Ozone] results in increased expression of YPEL5 mRNA (PMID 32699268)
- [the compound co-treated with Ozone] results in increased expression of YTHDC1 mRNA (PMID 32699268)
- [the compound co-treated with Ozone] results in increased oxidation of YWHAZ mRNA (PMID 32699268)
- [the compound co-treated with Ozone] results in increased oxidation of YY1 mRNA (PMID 32699268)
- [the compound co-treated with Ozone] results in decreased expression of YY1AP1 mRNA (PMID 32699268)
- [the compound co-treated with Ozone] results in decreased expression of and results in increased oxidation of ZBED1 mRNA (PMID 32699268)
- [the compound co-treated with Ozone] results in decreased expression of ZBED6 mRNA (PMID 32699268)
- [the compound co-treated with Ozone] results in increased oxidation of ZBTB22 mRNA (PMID 32699268)
- [the compound co-treated with Ozone] results in decreased expression of ZBTB40 mRNA (PMID 32699268)
- [the compound co-treated with Ozone] results in decreased expression of ZBTB41 mRNA (PMID 32699268)
- [the compound co-treated with Ozone] results in decreased expression of and results in increased oxidation of ZBTB43 mRNA (PMID 32699268)
- [the compound co-treated with Ozone] results in decreased expression of ZC3H11A mRNA (PMID 32699268)
- [the compound co-treated with Ozone] results in decreased expression of ZC3H12A mRNA (PMID 32699268)
- [the compound co-treated with Ozone] results in decreased expression of ZC3H12C mRNA (PMID 32699268)
- [the compound co-treated with Ozone] results in increased oxidation of ZC3H7A mRNA (PMID 32699268)
- [the compound co-treated with Ozone] results in increased expression of ZC3HC1 mRNA (PMID 32699268)
- [the compound co-treated with Ozone] results in decreased expression of ZCCHC7 mRNA (PMID 32699268)
- [the compound co-treated with Ozone] results in increased oxidation of ZDBF2 mRNA (PMID 32699268)
- [the compound co-treated with Ozone] results in increased oxidation of ZDHHC20 mRNA (PMID 32699268)
- [the compound co-treated with Ozone] results in increased oxidation of ZDHHC5 mRNA (PMID 32699268)
- [the compound co-treated with Ozone] results in decreased expression of and results in increased oxidation of ZEB1 mRNA (PMID 32699268)
- [the compound co-treated with Ozone] results in increased oxidation of ZEB2 mRNA (PMID 32699268)
- [the compound co-treated with Ozone] results in increased expression of ZFAND1 mRNA (PMID 32699268)
- [the compound co-treated with Ozone] results in increased oxidation of ZFAND2B mRNA (PMID 32699268)
- [the compound co-treated with Ozone] results in decreased expression of ZFAND5 mRNA (PMID 32699268)
- [the compound co-treated with Ozone] affects the expression of ZFAT mRNA (PMID 32699268)
- [the compound co-treated with Ozone] results in increased oxidation of ZFC3H1 mRNA (PMID 32699268)
- [the compound co-treated with Ozone] results in decreased expression of ZFP1 mRNA (PMID 32699268)
- [the compound co-treated with Ozone] results in decreased expression of ZFP69 mRNA (PMID 32699268)
- [the compound co-treated with Ozone] affects the expression of ZFYVE19 mRNA (PMID 32699268)
- [the compound co-treated with Ozone] results in decreased expression of and results in increased oxidation of ZFYVE26 mRNA (PMID 32699268)
- [the compound co-treated with Ozone] results in decreased expression of ZFYVE27 mRNA (PMID 32699268)
- [the compound co-treated with Ozone] results in increased oxidation of ZGPAT mRNA (PMID 32699268)
- [the compound co-treated with Ozone] results in decreased expression of ZHX3 mRNA (PMID 32699268)
- [the compound co-treated with Ozone] results in increased oxidation of ZMAT2 mRNA (PMID 32699268)
- [the compound co-treated with Ozone] results in increased oxidation of ZMIZ2 mRNA (PMID 32699268)
- [the compound co-treated with Ozone] results in increased oxidation of ZMYM3 mRNA (PMID 32699268)
- [the compound co-treated with Ozone] results in decreased expression of ZMYM5 mRNA (PMID 32699268)
- [the compound co-treated with Ozone] results in decreased expression of ZMYND8 mRNA (PMID 32699268)
- [the compound co-treated with Ozone] results in decreased expression of ZNF12 mRNA (PMID 32699268)
- [the compound co-treated with Ozone] results in decreased expression of ZNF180 mRNA (PMID 32699268)
- [the compound co-treated with Ozone] results in increased expression of ZNF185 mRNA (PMID 32699268)
- [the compound co-treated with Ozone] results in increased expression of ZNF211 mRNA (PMID 32699268)
- [the compound co-treated with Ozone] results in increased oxidation of ZNF215 mRNA (PMID 32699268)
- [the compound co-treated with Ozone] results in increased oxidation of ZNF219 mRNA (PMID 32699268)
- [the compound co-treated with Ozone] results in increased oxidation of ZNF224 mRNA (PMID 32699268)
- [the compound co-treated with Ozone] results in decreased expression of ZNF227 mRNA (PMID 32699268)
- [the compound co-treated with Ozone] results in increased expression of ZNF23 mRNA (PMID 32699268)
- [the compound co-treated with Ozone] results in increased oxidation of ZNF24 mRNA (PMID 32699268)
- [the compound co-treated with Ozone] results in increased expression of ZNF256 mRNA (PMID 32699268)
- [the compound co-treated with Ozone] results in decreased expression of ZNF264 mRNA (PMID 32699268)
- [the compound co-treated with Ozone] results in increased expression of ZNF268 mRNA (PMID 32699268)
- [the compound co-treated with Ozone] results in decreased expression of ZNF296 mRNA (PMID 32699268)
- [the compound co-treated with Ozone] results in increased oxidation of ZNF30 mRNA (PMID 32699268)
- [the compound co-treated with Ozone] results in increased oxidation of ZNF410 mRNA (PMID 32699268)
- [the compound co-treated with Ozone] results in decreased expression of ZNF418 mRNA (PMID 32699268)
- [the compound co-treated with Ozone] results in decreased expression of and results in increased oxidation of ZNF45 mRNA (PMID 32699268)
- [the compound co-treated with Ozone] results in decreased expression of ZNF451 mRNA (PMID 32699268)
- [the compound co-treated with Ozone] results in increased oxidation of ZNF480 mRNA (PMID 32699268)
- [the compound co-treated with Ozone] results in decreased expression of ZNF487 mRNA (PMID 32699268)
- [the compound co-treated with Ozone] results in increased oxidation of ZNF532 mRNA (PMID 32699268)
- [the compound co-treated with Ozone] results in increased expression of ZNF559 mRNA (PMID 32699268)
- [the compound co-treated with Ozone] results in decreased expression of and results in increased oxidation of ZNF562 mRNA (PMID 32699268)
- [the compound co-treated with Ozone] results in decreased expression of ZNF569 mRNA (PMID 32699268)
- [the compound co-treated with Ozone] results in increased oxidation of ZNF57 mRNA (PMID 32699268)
- [the compound co-treated with Ozone] results in decreased expression of ZNF573 mRNA (PMID 32699268)
- [the compound co-treated with Ozone] results in increased oxidation of ZNF587B mRNA (PMID 32699268)
- [the compound co-treated with Ozone] results in decreased expression of ZNF589 mRNA (PMID 32699268)
- [the compound co-treated with Ozone] results in decreased expression of ZNF597 mRNA (PMID 32699268)
- [the compound co-treated with Ozone] results in decreased expression of ZNF608 mRNA (PMID 32699268)
- [the compound co-treated with Ozone] results in increased oxidation of ZNF624 mRNA (PMID 32699268)
- [the compound co-treated with Ozone] results in increased oxidation of ZNF627 mRNA (PMID 32699268)
- [the compound co-treated with Ozone] results in decreased expression of ZNF644 mRNA (PMID 32699268)
- [the compound co-treated with Ozone] results in increased expression of ZNF655 mRNA (PMID 32699268)
- [the compound co-treated with Ozone] results in decreased expression of ZNF667 mRNA (PMID 32699268)
- [the compound co-treated with Ozone] results in decreased expression of and results in increased oxidation of ZNF668 mRNA (PMID 32699268)
- [the compound co-treated with Ozone] results in decreased expression of ZNF682 mRNA (PMID 32699268)
- [the compound co-treated with Ozone] results in decreased expression of ZNF699 mRNA (PMID 32699268)
- [the compound co-treated with Ozone] results in increased oxidation of ZNF707 mRNA (PMID 32699268)
- [the compound co-treated with Ozone] results in decreased expression of ZNF714 mRNA (PMID 32699268)
- [the compound co-treated with Ozone] results in increased expression of ZNF717 mRNA (PMID 32699268)
- [the compound co-treated with Ozone] results in decreased expression of ZNF721 mRNA (PMID 32699268)
- [the compound co-treated with Ozone] results in decreased expression of ZNF74 mRNA (PMID 32699268)
- [the compound co-treated with Ozone] results in decreased expression of ZNF761 mRNA (PMID 32699268)
- [the compound co-treated with Ozone] results in decreased expression of and results in increased oxidation of ZNF772 mRNA (PMID 32699268)
- [the compound co-treated with Ozone] results in increased oxidation of ZNF780A mRNA (PMID 32699268)
- [the compound co-treated with Ozone] results in increased oxidation of ZNF790 mRNA (PMID 32699268)
- [the compound co-treated with Ozone] results in decreased expression of ZNF791 mRNA (PMID 32699268)
- [the compound co-treated with Ozone] results in increased expression of ZNF821 mRNA (PMID 32699268)
- [the compound co-treated with Ozone] results in increased expression of ZNF83 mRNA (PMID 32699268)
- [the compound co-treated with Ozone] results in increased expression of ZNG1C mRNA (PMID 32699268)
- [the compound co-treated with Ozone] results in increased oxidation of ZNG1E mRNA (PMID 32699268)
- [the compound co-treated with Ozone] results in increased oxidation of ZSCAN18 mRNA (PMID 32699268)
- [the compound co-treated with Ozone] results in increased expression of and results in increased oxidation of ZSCAN29 mRNA (PMID 32699268)
- [the compound co-treated with Ozone] results in decreased expression of ZXDC mRNA (PMID 32699268)

Effects on cell and tissue processes:
- [the compound co-treated with Ozone] affects cholesterol metabolic process, in Lung, Cell Line (PMID 32699268)
- [[the compound co-treated with Ozone] affects cholesterol metabolic process] which results in decreased abundance of Cholesterol, in Lung, Cell Line (PMID 32699268)
- the compound results in decreased cognition, in Brain (PMID 26502459)
- [the compound co-treated with Ozone] affects filamentous actin, in Lung, Cell Line (PMID 32699268)
- [the compound results in increased abundance of 2-xylene] which affects hemopoiesis, in Blood (PMID 31988427)
- [the compound results in increased abundance of Benzene] which affects hemopoiesis, in Blood (PMID 31988427)
- [the compound results in increased abundance of ethylbenzene] which affects hemopoiesis, in Blood (PMID 31988427)
- [the compound results in increased abundance of Styrene] which affects hemopoiesis, in Blood (PMID 31988427)
- [the compound results in increased abundance of Toluene] which affects hemopoiesis, in Blood (PMID 31988427)
- [the compound results in increased abundance of Benzene] which affects leukocyte homeostasis, in Leukocytes (PMID 31988427)
- [the compound results in increased abundance of ethylbenzene] which affects leukocyte homeostasis, in Leukocytes (PMID 31988427)
- [the compound results in increased abundance of Styrene] which affects leukocyte homeostasis, in Leukocytes (PMID 31988427)
- [the compound results in increased abundance of Toluene] which affects leukocyte homeostasis, in Leukocytes (PMID 31988427)
- [the compound results in increased abundance of 2-xylene] which affects platelet formation, in Blood Platelets (PMID 31988427)
- [the compound results in increased abundance of Benzene] which affects platelet formation, in Blood Platelets (PMID 31988427)
- [the compound results in increased abundance of ethylbenzene] which affects platelet formation, in Blood Platelets (PMID 31988427)
- [the compound results in increased abundance of Toluene] which affects platelet formation, in Blood Platelets (PMID 31988427)
- [the compound co-treated with Ozone] results in increased RNA modification, in Lung, Cell Line (PMID 32699268)
- [[the compound co-treated with Ozone] results in increased RNA modification] which results in increased abundance of 8-hydroxyguanosine, in Lung, Cell Line (PMID 32699268)

Compound: Volatile Organic Compounds (MeSH D055549)
